Oxidative Phosphorylation in Homo sapiens (part 1 of 3)
Subsystem of RECON1, a genome-scale metabolic model of Homo sapiens. It holds 6 reactions and 92 genes.

- ADP [mitochondria] + 4 H+ [cytosol] + Phosphate [mitochondria] → ATP [mitochondria] + H2O [mitochondria] + 3 H+ [mitochondria]. ATP synthase (four protons for one ATP) (EC 3.6.3.14), encoded by ((ATP5PF and ATP5MF and NSF and ATP5PD and ATP5MC2 and ATP5ME and ATP5PB and ATP5MG) or (ATP5PB and ATP5PD and ATP5MC1 and NSF and ATP5PF and ATP5MF and ATP5MG and ATP5ME) or (ATP5PD and ATP5MC3 and ATP5MF and NSF and ATP5MG and ATP5PF and ATP5PB and ATP5ME) or (ATP5PF and NSF and ATP5MC3 and ATP5PD and ATP5PB and ATP5ME and ATP5MF and ATP5MG) or (ATP5MF and ATP5MG and ATP5ME and ATP5PF and ATP5PB and ATP5PD and ATP5MC1 and NSF) or (ATP5PF and ATP5ME and ATP5PB and ATP5MG and ATP5MF and NSF and ATP5PD and ATP5MC1) or (ATP5PB and ATP5PD and NSF and ATP5MF and ATP5MG and ATP5ME and ATP5PF and ATP5MC2) or (ATP5ME and ATP5PF and ATP5MG and ATP5MC1 and NSF and ATP5MF and ATP5PB and ATP5PD) or (ATP5PB and ATP5PD and NSF and ATP5PF and ATP5MF and ATP5MG and ATP5ME and ATP5MC2) or (ATP5PF and ATP5ME and ATP5MC2 and ATP5MG and NSF and ATP5MF and ATP5PD and ATP5PB) or (ATP5PF and ATP5MC2 and ATP5ME and ATP5MG and ATP5MF and NSF and ATP5PD and ATP5PB) or (ATP5ME and ATP5PF and ATP5MF and ATP5MG and NSF and ATP5MC3 and ATP5PB and ATP5PD) or (ATP5MG and ATP5PB and ATP5ME and ATP5MC2 and ATP5PD and NSF and ATP5MF and ATP5PF) or (ATP5PD and ATP5PB and ATP5PF and NSF and ATP5MF and ATP5MG and ATP5MC2 and ATP5ME) or (NSF and ATP5MC1 and ATP5PD and ATP5ME and ATP5PB and ATP5MF and ATP5PF and ATP5MG) or (ATP5MG and ATP5MF and ATP5MC3 and ATP5ME and ATP5PD and ATP5PB and ATP5PF and NSF) or (ATP5MF and ATP5MG and ATP5PF and ATP5ME and ATP5MC2 and ATP5PD and ATP5PB and NSF) or (ATP5PD and NSF and ATP5MC1 and ATP5MG and ATP5PF and ATP5MF and ATP5ME and ATP5PB) or (ATP5PD and ATP5MC1 and NSF and ATP5PF and ATP5MF and ATP5MG and ATP5PB and ATP5ME) or (ATP5MG and ATP5PF and ATP5PB and ATP5ME and ATP5MC3 and ATP5PD and ATP5MF and NSF) or (ATP5PF and ATP5ME and ATP5MG and ATP5MF and NSF and ATP5PD and ATP5MC3 and ATP5PB) or (ATP5PB and ATP5PD and ATP5MC1 and NSF and ATP5PF and ATP5MF and ATP5MG and ATP5ME) or (ATP5PB and ATP5PD and NSF and ATP5MF and ATP5MG and ATP5ME and ATP5PF and ATP5MC2) or (ATP5ME and ATP5PB and ATP5MC3 and ATP5MF and ATP5MG and NSF and ATP5PF and ATP5PD) or (ATP5PF and ATP5ME and ATP5MG and ATP5MF and NSF and ATP5PD and ATP5MC3 and ATP5PB) or (ATP5PD and ATP5MC1 and ATP5PB and NSF and ATP5MG and ATP5MF and ATP5ME and ATP5PF) or (ATP5PF and NSF and ATP5PD and ATP5MC3 and ATP5ME and ATP5PB and ATP5MF and ATP5MG) or (ATP5PB and ATP5ME and ATP5MC3 and ATP5PF and ATP5MG and NSF and ATP5MF and ATP5PD) or (ATP5ME and ATP5MG and NSF and ATP5PF and ATP5MF and ATP5MC3 and ATP5PB and ATP5PD) or (ATP5MF and ATP5PF and ATP5MG and ATP5ME and ATP5PD and ATP5PB and ATP5MC3 and NSF) or (ATP5MF and ATP5MG and ATP5MC3 and ATP5ME and ATP5PD and ATP5PB and ATP5PF and NSF) or (ATP5ME and ATP5PF and ATP5MC2 and ATP5MF and ATP5MG and NSF and ATP5PB and ATP5PD) or (ATP5ME and ATP5PF and ATP5MF and ATP5MG and NSF and ATP5PB and ATP5PD and ATP5MC3) or (NSF and ATP5PD and ATP5MC3 and ATP5PB and ATP5ME and ATP5MG and ATP5PF and ATP5MF) or (ATP5MF and NSF and ATP5PD and ATP5PB and ATP5MC3 and ATP5PF and ATP5ME and ATP5MG) or (ATP5MG and ATP5ME and ATP5PB and ATP5PF and ATP5MC3 and ATP5PD and NSF and ATP5MF) or (ATP5PB and ATP5ME and ATP5MF and ATP5MG and NSF and ATP5PF and ATP5MC1 and ATP5PD) or (ATP5MC2 and ATP5ME and ATP5PB and ATP5MG and ATP5MF and ATP5PF and NSF and ATP5PD) or (ATP5MC2 and ATP5PB and ATP5ME and ATP5MG and ATP5MF and ATP5PF and NSF and ATP5PD) or (ATP5MC3 and ATP5PD and NSF and ATP5PF and ATP5MG and ATP5MF and ATP5PB and ATP5ME) or (ATP5ME and ATP5MG and NSF and ATP5PF and ATP5MC1 and ATP5MF and ATP5PD and ATP5PB) or (ATP5PF and ATP5MG and ATP5ME and ATP5PD and ATP5PB and ATP5MC1 and NSF and ATP5MF) or (ATP5PF and NSF and ATP5PD and ATP5PB and ATP5MC3 and ATP5ME and ATP5MF and ATP5MG) or (ATP5MF and ATP5PF and ATP5MG and ATP5ME and ATP5MC2 and ATP5PB and ATP5PD and NSF) or (ATP5PD and ATP5PB and ATP5PF and ATP5MF and NSF and ATP5MG and ATP5MC3 and ATP5ME) or (NSF and ATP5MF and ATP5PD and ATP5PB and ATP5ME and ATP5MC2 and ATP5PF and ATP5MG) or (ATP5PD and ATP5MF and ATP5PF and NSF and ATP5MG and ATP5MC3 and ATP5PB and ATP5ME) or (ATP5PD and ATP5PB and NSF and ATP5MG and ATP5MF and ATP5MC2 and ATP5ME and ATP5PF) or (ATP5MG and ATP5MF and ATP5MC3 and ATP5ME and ATP5PB and ATP5PD and ATP5PF and NSF) or (NSF and ATP5PF and ATP5PD and ATP5MC1 and ATP5ME and ATP5PB and ATP5MG and ATP5MF) or (ATP5MF and NSF and ATP5PD and ATP5PB and ATP5MC3 and ATP5PF and ATP5ME and ATP5MG) or (ATP5MF and ATP5MG and ATP5MC2 and ATP5PB and ATP5ME and ATP5PD and NSF and ATP5PF) or (ATP5PD and ATP5PB and NSF and ATP5PF and ATP5MG and ATP5MF and ATP5MC2 and ATP5ME) or (NSF and ATP5MF and ATP5PB and ATP5PD and ATP5PF and ATP5ME and ATP5MC2 and ATP5MG) or (ATP5MG and ATP5ME and ATP5PB and ATP5MC3 and ATP5PD and NSF and ATP5PF and ATP5MF) or (ATP5PB and ATP5PD and ATP5MF and ATP5PF and NSF and ATP5MG and ATP5MC3 and ATP5ME) or (NSF and ATP5PF and ATP5MC1 and ATP5PD and ATP5PB and ATP5ME and ATP5MF and ATP5MG) or (ATP5MF and NSF and ATP5PF and ATP5PD and ATP5PB and ATP5MC3 and ATP5ME and ATP5MG) or (ATP5ME and ATP5MF and ATP5MG and NSF and ATP5PF and ATP5MC3 and ATP5PB and ATP5PD) or (ATP5PB and ATP5MC3 and ATP5PD and ATP5PF and NSF and ATP5MF and ATP5MG and ATP5ME) or (ATP5PB and ATP5PD and ATP5MF and ATP5PF and NSF and ATP5MG and ATP5MC2 and ATP5ME) or (NSF and ATP5PF and ATP5MF and ATP5PD and ATP5PB and ATP5ME and ATP5MC2 and ATP5MG) or (ATP5ME and ATP5MF and ATP5MG and ATP5PF and NSF and ATP5PD and ATP5PB and ATP5MC1) or (ATP5MF and ATP5MG and ATP5PF and ATP5ME and ATP5MC3 and ATP5PB and ATP5PD and NSF) or (ATP5PB and ATP5PD and ATP5MC1 and NSF and ATP5MF and ATP5MG and ATP5PF and ATP5ME) or (NSF and ATP5PD and ATP5PB and ATP5ME and ATP5PF and ATP5MC2 and ATP5MF and ATP5MG) or (ATP5PD and ATP5MC1 and NSF and ATP5MF and ATP5PF and ATP5MG and ATP5ME and ATP5PB) or (ATP5ME and ATP5MF and ATP5MG and ATP5PF and NSF and ATP5PB and ATP5PD and ATP5MC1) or (ATP5ME and ATP5MG and ATP5MF and NSF and ATP5PF and ATP5MC1 and ATP5PD and ATP5PB) or (ATP5ME and ATP5MG and ATP5PF and ATP5MF and NSF and ATP5MC3 and ATP5PD and ATP5PB) or (ATP5MF and ATP5MG and ATP5ME and ATP5MC1 and ATP5PD and ATP5PB and ATP5PF and NSF) or (ATP5PB and ATP5PD and NSF and ATP5PF and ATP5MF and ATP5MG and ATP5ME and ATP5MC2) or (ATP5ME and ATP5MF and ATP5MG and ATP5PF and ATP5MC1 and NSF and ATP5PD and ATP5PB) or (NSF and ATP5MC1 and ATP5PB and ATP5PD and ATP5ME and ATP5PF and ATP5MF and ATP5MG) or (ATP5PD and ATP5PB and ATP5MF and NSF and ATP5MC1 and ATP5MG and ATP5ME and ATP5PF) or (ATP5ME and ATP5PF and ATP5MG and ATP5MF and NSF and ATP5PD and ATP5MC1 and ATP5PB) or (NSF and ATP5MC3 and ATP5PD and ATP5PB and ATP5ME and ATP5PF and ATP5MF and ATP5MG) or (ATP5MG and ATP5ME and ATP5PF and ATP5MC3 and ATP5PB and ATP5PD and NSF and ATP5MF) or (ATP5PB and ATP5MC3 and ATP5PD and NSF and ATP5MG and ATP5MF and ATP5ME and ATP5PF) or (ATP5PF and ATP5ME and ATP5MG and ATP5MF and NSF and ATP5PD and ATP5MC3 and ATP5PB) or (ATP5PB and ATP5PD and NSF and ATP5PF and ATP5MC1 and ATP5MG and ATP5MF and ATP5ME) or (ATP5MG and ATP5MF and ATP5PF and ATP5ME and ATP5PD and ATP5PB and ATP5MC1 and NSF) or (ATP5PF and NSF and ATP5MF and ATP5PB and ATP5PD and ATP5ME and ATP5MC2 and ATP5MG) or (ATP5ME and ATP5PF and ATP5MC2 and ATP5MF and ATP5MG and NSF and ATP5PB and ATP5PD) or (ATP5MF and NSF and ATP5PD and ATP5MC3 and ATP5PB and ATP5ME and ATP5PF and ATP5MG) or (ATP5PB and ATP5MC3 and ATP5PD and NSF and ATP5MF and ATP5PF and ATP5MG and ATP5ME) or (ATP5PD and ATP5MC3 and ATP5PB and ATP5MF and NSF and ATP5PF and ATP5MG and ATP5ME) or (ATP5MG and ATP5ME and ATP5MC2 and ATP5PB and ATP5PD and NSF and ATP5MF and ATP5PF) or (NSF and ATP5MC1 and ATP5PD and ATP5PB and ATP5ME and ATP5PF and ATP5MG and ATP5MF) or (ATP5PD and NSF and ATP5MC1 and ATP5PF and ATP5MG and ATP5MF and ATP5ME and ATP5PB) or (ATP5ME and ATP5MC2 and ATP5PF and ATP5MG and NSF and ATP5MF and ATP5PB and ATP5PD) or (ATP5MF and ATP5MG and ATP5MC2 and ATP5ME and ATP5PF and ATP5PB and ATP5PD and NSF) or (ATP5PD and ATP5PF and NSF and ATP5MF and ATP5MG and ATP5ME and ATP5PB and ATP5MC2) or (ATP5MC3 and ATP5ME and ATP5PF and ATP5MG and ATP5MF and NSF and ATP5PD and ATP5PB) or (ATP5ME and ATP5MG and NSF and ATP5PF and ATP5MF and ATP5PB and ATP5MC3 and ATP5PD) or (ATP5PD and ATP5PB and NSF and ATP5MF and ATP5PF and ATP5MG and ATP5ME and ATP5MC2) or (ATP5MF and ATP5MG and ATP5ME and ATP5PB and ATP5PD and ATP5MC3 and NSF and ATP5PF) or (NSF and ATP5PB and ATP5PD and ATP5MC3 and ATP5PF and ATP5ME and ATP5MG and ATP5MF) or (ATP5PB and ATP5PD and NSF and ATP5MF and ATP5MG and ATP5PF and ATP5ME and ATP5MC3) or (ATP5MG and ATP5MC3 and ATP5ME and ATP5PD and ATP5PB and ATP5PF and ATP5MF and NSF) or (ATP5MF and ATP5MG and ATP5MC2 and ATP5PB and ATP5ME and ATP5PD and ATP5PF and NSF) or (NSF and ATP5PF and ATP5MC3 and ATP5PD and ATP5ME and ATP5PB and ATP5MG and ATP5MF) or (ATP5MF and ATP5PF and ATP5MG and ATP5PB and ATP5ME and ATP5PD and ATP5MC1 and NSF) or (ATP5PB and ATP5PD and ATP5MC1 and NSF and ATP5PF and ATP5MF and ATP5MG and ATP5ME) or (ATP5PF and ATP5PB and ATP5ME and ATP5MG and ATP5MF and NSF and ATP5MC1 and ATP5PD) or (ATP5PD and NSF and ATP5MF and ATP5PF and ATP5MG and ATP5PB and ATP5ME and ATP5MC2) or (ATP5MC1 and ATP5PD and ATP5PB and NSF and ATP5MF and ATP5MG and ATP5PF and ATP5ME) or (ATP5ME and ATP5MC2 and ATP5MG and ATP5MF and NSF and ATP5PF and ATP5PB and ATP5PD) or (ATP5PD and NSF and ATP5PF and ATP5MF and ATP5MG and ATP5ME and ATP5PB and ATP5MC3) or (ATP5PD and ATP5MF and NSF and ATP5PF and ATP5MC1 and ATP5MG and ATP5ME and ATP5PB) or (ATP5ME and ATP5MG and ATP5MC1 and NSF and ATP5PF and ATP5MF and ATP5PB and ATP5PD) or (ATP5MF and ATP5MG and ATP5PF and ATP5PB and ATP5ME and ATP5MC3 and ATP5PD and NSF) or (ATP5PD and ATP5PB and NSF and ATP5PF and ATP5MG and ATP5MF and ATP5MC2 and ATP5ME) or (ATP5PF and ATP5ME and ATP5MG and NSF and ATP5MF and ATP5MC3 and ATP5PB and ATP5PD) or (ATP5PF and NSF and ATP5MC3 and ATP5PD and ATP5PB and ATP5ME and ATP5MG and ATP5MF) or (ATP5PD and ATP5MC1 and NSF and ATP5PF and ATP5MF and ATP5MG and ATP5PB and ATP5ME) or (ATP5PF and ATP5ME and ATP5MF and ATP5MG and NSF and ATP5MC1 and ATP5PB and ATP5PD) or (ATP5MF and ATP5MG and ATP5ME and ATP5PD and ATP5PB and ATP5MC3 and ATP5PF and NSF) or (ATP5MG and ATP5ME and ATP5MC1 and ATP5PD and ATP5PB and ATP5MF and ATP5PF and NSF) or (NSF and ATP5PD and ATP5MC1 and ATP5PF and ATP5ME and ATP5PB and ATP5MG and ATP5MF) or (NSF and ATP5PB and ATP5PD and ATP5MC3 and ATP5PF and ATP5ME and ATP5MF and ATP5MG) or (ATP5PB and ATP5PD and NSF and ATP5MF and ATP5MG and ATP5PF and ATP5ME and ATP5MC2) or (ATP5ME and ATP5MF and ATP5MG and ATP5PF and NSF and ATP5PB and ATP5PD and ATP5MC3) or (ATP5MG and ATP5MC3 and ATP5ME and ATP5PB and ATP5PD and ATP5MF and NSF and ATP5PF) or (ATP5MF and ATP5PF and NSF and ATP5PD and ATP5PB and ATP5MC3 and ATP5ME and ATP5MG) or (ATP5MG and ATP5ME and ATP5PF and ATP5MC1 and ATP5PB and ATP5PD and NSF and ATP5MF) or (ATP5MC2 and ATP5ME and ATP5MF and ATP5MG and ATP5PF and NSF and ATP5PB and ATP5PD) or (ATP5MG and ATP5MF and ATP5PF and ATP5ME and ATP5MC2 and ATP5PB and ATP5PD and NSF) or (ATP5PF and ATP5PB and ATP5ME and ATP5MG and ATP5MF and NSF and ATP5PD and ATP5MC3) or (NSF and ATP5PF and ATP5MC3 and ATP5PB and ATP5PD and ATP5ME and ATP5MF and ATP5MG) or (NSF and ATP5PF and ATP5MF and ATP5MC3 and ATP5PB and ATP5PD and ATP5ME and ATP5MG) or (NSF and ATP5PB and ATP5PD and ATP5MC3 and ATP5ME and ATP5PF and ATP5MF and ATP5MG) or (ATP5ME and ATP5MG and ATP5PF and ATP5MF and NSF and ATP5MC1 and ATP5PD and ATP5PB) or (ATP5MG and ATP5MF and ATP5ME and ATP5PB and ATP5PD and ATP5MC1 and NSF and ATP5PF) or (ATP5ME and ATP5PB and ATP5MG and ATP5PF and ATP5MF and NSF and ATP5PD and ATP5MC1) or (ATP5ME and ATP5PF and ATP5MC3 and ATP5MF and ATP5MG and NSF and ATP5PB and ATP5PD) or (ATP5PB and ATP5ME and ATP5PF and ATP5MF and ATP5MG and NSF and ATP5MC3 and ATP5PD) or (ATP5PF and NSF and ATP5PD and ATP5PB and ATP5MC3 and ATP5ME and ATP5MF and ATP5MG) or (ATP5ME and ATP5PB and ATP5PF and ATP5MG and NSF and ATP5MC1 and ATP5MF and ATP5PD) or (ATP5PF and ATP5PB and ATP5ME and ATP5MC2 and ATP5MF and ATP5MG and NSF and ATP5PD) or (ATP5PD and ATP5PB and ATP5PF and NSF and ATP5MG and ATP5MF and ATP5MC2 and ATP5ME) or (ATP5MF and NSF and ATP5PD and ATP5PB and ATP5MC3 and ATP5ME and ATP5PF and ATP5MG) or (ATP5PD and ATP5PB and NSF and ATP5PF and ATP5MG and ATP5MF and ATP5MC3 and ATP5ME) or (ATP5MC1 and NSF and ATP5PD and ATP5PB and ATP5ME and ATP5PF and ATP5MF and ATP5MG) or (ATP5PD and ATP5MC3 and NSF and ATP5PF and ATP5MF and ATP5MG and ATP5PB and ATP5ME) or (ATP5PD and NSF and ATP5PF and ATP5MG and ATP5MF and ATP5MC2 and ATP5PB and ATP5ME) or (NSF and ATP5PF and ATP5MF and ATP5PB and ATP5PD and ATP5ME and ATP5MC2 and ATP5MG) or (ATP5MC3 and ATP5ME and ATP5PB and ATP5MF and ATP5MG and ATP5PF and NSF and ATP5PD) or (ATP5MC1 and ATP5PD and ATP5PB and ATP5MF and NSF and ATP5MG and ATP5PF and ATP5ME) or (ATP5PD and NSF and ATP5MF and ATP5MG and ATP5MC2 and ATP5ME and ATP5PF and ATP5PB) or (ATP5ME and ATP5PF and ATP5MG and NSF and ATP5MF and ATP5PB and ATP5MC3 and ATP5PD) or (ATP5PD and ATP5MF and NSF and ATP5MC1 and ATP5PF and ATP5MG and ATP5ME and ATP5PB) or (ATP5MF and NSF and ATP5PF and ATP5PD and ATP5PB and ATP5MC2 and ATP5ME and ATP5MG) or (ATP5PF and NSF and ATP5MC1 and ATP5PD and ATP5PB and ATP5ME and ATP5MG and ATP5MF) or (ATP5MC3 and ATP5ME and ATP5MF and ATP5PF and ATP5MG and NSF and ATP5PB and ATP5PD) or (ATP5ME and ATP5PB and ATP5MG and NSF and ATP5PF and ATP5MF and ATP5MC3 and ATP5PD) or (ATP5PD and NSF and ATP5MF and ATP5MG and ATP5PB and ATP5ME and ATP5MC3 and ATP5PF) or (NSF and ATP5PB and ATP5PD and ATP5MC3 and ATP5PF and ATP5ME and ATP5MF and ATP5MG) or (ATP5PD and ATP5PB and ATP5PF and NSF and ATP5MC1 and ATP5MG and ATP5MF and ATP5ME) or (ATP5MF and ATP5MG and ATP5MC2 and ATP5PF and ATP5PB and ATP5ME and ATP5PD and NSF) or (ATP5PF and NSF and ATP5MC3 and ATP5PD and ATP5PB and ATP5ME and ATP5MF and ATP5MG) or (NSF and ATP5PF and ATP5MC3 and ATP5PD and ATP5PB and ATP5ME and ATP5MF and ATP5MG) or (NSF and ATP5PD and ATP5MC3 and ATP5PB and ATP5ME and ATP5PF and ATP5MG and ATP5MF) or (ATP5MG and ATP5MF and ATP5MC2 and ATP5ME and ATP5PB and ATP5PD and ATP5PF and NSF) or (ATP5MG and ATP5MF and ATP5PF and ATP5PB and ATP5ME and ATP5MC1 and ATP5PD and NSF) or (ATP5PD and ATP5MF and NSF and ATP5MG and ATP5PF and ATP5MC3 and ATP5PB and ATP5ME) or (ATP5ME and ATP5MC2 and ATP5MG and NSF and ATP5MF and ATP5PF and ATP5PB and ATP5PD) or (ATP5MF and ATP5PF and ATP5MG and ATP5MC2 and ATP5ME and ATP5PD and ATP5PB and NSF) or (ATP5PD and ATP5PB and ATP5MC3 and ATP5MF and NSF and ATP5MG and ATP5PF and ATP5ME) or (ATP5ME and ATP5PB and ATP5MG and ATP5PF and NSF and ATP5MC1 and ATP5MF and ATP5PD) or (ATP5ME and ATP5MC3 and ATP5MF and ATP5MG and NSF and ATP5PF and ATP5PB and ATP5PD) or (NSF and ATP5MC3 and ATP5PB and ATP5PD and ATP5ME and ATP5PF and ATP5MF and ATP5MG) or (NSF and ATP5PF and ATP5PB and ATP5PD and ATP5MC3 and ATP5ME and ATP5MF and ATP5MG) or (NSF and ATP5PF and ATP5PB and ATP5PD and ATP5ME and ATP5MC3 and ATP5MF and ATP5MG) or (NSF and ATP5PD and ATP5PB and ATP5MC2 and ATP5PF and ATP5ME and ATP5MF and ATP5MG) or (ATP5PB and ATP5PD and NSF and ATP5PF and ATP5MF and ATP5MG and ATP5ME and ATP5MC3) or (ATP5MG and ATP5PF and ATP5ME and ATP5PD and ATP5MC3 and ATP5PB and ATP5MF and NSF) or (ATP5PF and NSF and ATP5PD and ATP5MC2 and ATP5PB and ATP5ME and ATP5MG and ATP5MF) or (NSF and ATP5MC1 and ATP5PD and ATP5PB and ATP5PF and ATP5ME and ATP5MG and ATP5MF) or (NSF and ATP5PD and ATP5PB and ATP5PF and ATP5MC2 and ATP5ME and ATP5MG and ATP5MF) or (ATP5MG and ATP5ME and ATP5PF and ATP5MC3 and ATP5PB and ATP5PD and NSF and ATP5MF) or (ATP5PD and ATP5MC3 and NSF and ATP5PF and ATP5MF and ATP5MG and ATP5PB and ATP5ME) or (ATP5MG and ATP5ME and ATP5PD and ATP5MC3 and ATP5PB and ATP5PF and ATP5MF and NSF) or (ATP5MC3 and ATP5PD and NSF and ATP5PF and ATP5MF and ATP5MG and ATP5PB and ATP5ME) or (ATP5MG and ATP5ME and ATP5PD and ATP5MC3 and ATP5PB and ATP5MF and NSF and ATP5PF) or (ATP5PD and NSF and ATP5MG and ATP5MF and ATP5PF and ATP5MC3 and ATP5ME and ATP5PB) or (NSF and ATP5PD and ATP5MC3 and ATP5PB and ATP5PF and ATP5ME and ATP5MF and ATP5MG) or (NSF and ATP5PB and ATP5PD and ATP5ME and ATP5PF and ATP5MC2 and ATP5MF and ATP5MG) or (ATP5PF and NSF and ATP5MC1 and ATP5PD and ATP5ME and ATP5PB and ATP5MF and ATP5MG) or (NSF and ATP5PF and ATP5PD and ATP5PB and ATP5MC3 and ATP5ME and ATP5MG and ATP5MF) or (ATP5PD and ATP5PB and ATP5MF and ATP5PF and NSF and ATP5MG and ATP5MC2 and ATP5ME) or (NSF and ATP5PF and ATP5MF and ATP5PD and ATP5ME and ATP5PB and ATP5MC2 and ATP5MG) or (ATP5PF and ATP5ME and ATP5MG and ATP5MF and NSF and ATP5PB and ATP5PD and ATP5MC3) or (NSF and ATP5MF and ATP5PB and ATP5PD and ATP5ME and ATP5MC2 and ATP5PF and ATP5MG) or (ATP5PF and ATP5ME and ATP5MG and ATP5MF and NSF and ATP5MC1 and ATP5PD and ATP5PB) or (NSF and ATP5MC1 and ATP5PD and ATP5PF and ATP5PB and ATP5ME and ATP5MF and ATP5MG) or (ATP5PB and ATP5PF and ATP5ME and ATP5MF and ATP5MG and ATP5MC1 and NSF and ATP5PD) or (ATP5MF and ATP5MG and ATP5ME and ATP5MC2 and ATP5PB and ATP5PD and NSF and ATP5PF) or (ATP5MC2 and ATP5ME and ATP5MF and ATP5MG and ATP5PF and NSF and ATP5PD and ATP5PB) or (ATP5ME and ATP5PB and ATP5PF and ATP5MC2 and ATP5MG and NSF and ATP5MF and ATP5PD) or (ATP5MF and ATP5MG and ATP5ME and ATP5PB and ATP5PD and NSF and ATP5PF and ATP5MC1) or (NSF and ATP5MC3 and ATP5PD and ATP5PB and ATP5PF and ATP5ME and ATP5MG and ATP5MF) or (ATP5ME and ATP5MC2 and ATP5MF and ATP5MG and NSF and ATP5PF and ATP5PB and ATP5PD) or (ATP5ME and ATP5PF and ATP5MF and ATP5MG and NSF and ATP5PB and ATP5PD and ATP5MC1) or (NSF and ATP5PD and ATP5PB and ATP5MC3 and ATP5PF and ATP5ME and ATP5MG and ATP5MF) or (NSF and ATP5PD and ATP5MC3 and ATP5ME and ATP5PF and ATP5PB and ATP5MF and ATP5MG) or (ATP5ME and ATP5PB and ATP5MG and ATP5PF and NSF and ATP5MF and ATP5MC3 and ATP5PD) or (ATP5MF and ATP5MG and ATP5ME and ATP5PB and ATP5PD and NSF and ATP5MC1 and ATP5PF) or (ATP5PB and ATP5PD and NSF and ATP5MG and ATP5MF and ATP5PF and ATP5MC2 and ATP5ME) or (ATP5MG and ATP5PF and ATP5PB and ATP5ME and ATP5PD and ATP5MC3 and ATP5MF and NSF) or (ATP5PB and ATP5PD and NSF and ATP5MF and ATP5MG and ATP5ME and ATP5PF and ATP5MC2) or (NSF and ATP5MC1 and ATP5PD and ATP5ME and ATP5PB and ATP5PF and ATP5MF and ATP5MG) or (ATP5MC3 and ATP5PD and NSF and ATP5MF and ATP5MG and ATP5PF and ATP5PB and ATP5ME) or (ATP5ME and ATP5PF and ATP5PB and ATP5MG and ATP5MF and NSF and ATP5MC1 and ATP5PD) or (ATP5MF and NSF and ATP5PD and ATP5MC1 and ATP5ME and ATP5PB and ATP5MG and ATP5PF) or (ATP5MF and NSF and ATP5PF and ATP5PD and ATP5MC3 and ATP5ME and ATP5PB and ATP5MG) or (ATP5MF and NSF and ATP5PF and ATP5PD and ATP5MC2 and ATP5PB and ATP5ME and ATP5MG) or (ATP5PB and ATP5PD and ATP5PF and NSF and ATP5MF and ATP5MG and ATP5MC2 and ATP5ME) or (ATP5MC1 and ATP5PD and NSF and ATP5PF and ATP5MG and ATP5MF and ATP5PB and ATP5ME) or (NSF and ATP5MF and ATP5PD and ATP5ME and ATP5PB and ATP5MC2 and ATP5PF and ATP5MG) or (ATP5ME and ATP5PB and ATP5MG and ATP5MF and ATP5PF and NSF and ATP5PD and ATP5MC1) or (ATP5MC3 and ATP5PB and ATP5PD and NSF and ATP5MF and ATP5MG and ATP5ME and ATP5PF) or (ATP5MF and ATP5MG and ATP5ME and ATP5MC2 and ATP5PD and ATP5PB and NSF and ATP5PF) or (ATP5ME and ATP5MC2 and ATP5MF and ATP5PF and ATP5MG and NSF and ATP5PB and ATP5PD) or (ATP5MF and NSF and ATP5PB and ATP5PD and ATP5MC3 and ATP5PF and ATP5ME and ATP5MG) or (ATP5PF and ATP5PB and ATP5ME and ATP5MG and ATP5MF and NSF and ATP5MC3 and ATP5PD) or (ATP5MC1 and ATP5PD and NSF and ATP5PF and ATP5MF and ATP5MG and ATP5PB and ATP5ME) or (ATP5PB and ATP5PD and NSF and ATP5MF and ATP5MG and ATP5PF and ATP5ME and ATP5MC2) or (ATP5PB and ATP5MC3 and ATP5PD and NSF and ATP5MF and ATP5MG and ATP5ME and ATP5PF) or (ATP5PD and ATP5PB and NSF and ATP5MG and ATP5PF and ATP5MF and ATP5MC2 and ATP5ME) or (ATP5MG and ATP5PB and ATP5ME and ATP5MC1 and ATP5PD and ATP5PF and NSF and ATP5MF) or (ATP5ME and ATP5MG and ATP5PF and ATP5MF and NSF and ATP5MC1 and ATP5PB and ATP5PD) or (ATP5MG and ATP5ME and ATP5MC2 and ATP5PB and ATP5PD and NSF and ATP5PF and ATP5MF) or (ATP5MF and ATP5MG and ATP5MC2 and ATP5ME and ATP5PD and ATP5PB and NSF and ATP5PF) or (ATP5PF and ATP5ME and ATP5MG and ATP5MF and NSF and ATP5MC1 and ATP5PD and ATP5PB) or (ATP5PD and ATP5PB and ATP5MC3 and NSF and ATP5PF and ATP5MF and ATP5MG and ATP5ME) or (ATP5PB and ATP5MC1 and ATP5PD and NSF and ATP5MF and ATP5MG and ATP5PF and ATP5ME) or (ATP5MG and ATP5PF and ATP5ME and ATP5PD and ATP5PB and ATP5MC3 and ATP5MF and NSF) or (ATP5PF and ATP5MG and ATP5ME and ATP5PB and ATP5PD and ATP5MC3 and ATP5MF and NSF) or (ATP5MG and ATP5MF and ATP5PF and ATP5MC2 and ATP5ME and ATP5PD and ATP5PB and NSF) or (ATP5ME and ATP5MG and ATP5MF and ATP5PF and NSF and ATP5PD and ATP5PB and ATP5MC3) or (ATP5MG and ATP5MF and ATP5MC2 and ATP5ME and ATP5PF and ATP5PD and ATP5PB and NSF) or (ATP5MC3 and ATP5PD and ATP5PB and NSF and ATP5PF and ATP5MG and ATP5MF and ATP5ME) or (NSF and ATP5PD and ATP5PB and ATP5MC2 and ATP5PF and ATP5ME and ATP5MF and ATP5MG) or (ATP5ME and ATP5MF and ATP5PF and ATP5MG and NSF and ATP5PB and ATP5MC1 and ATP5PD) or (ATP5PD and NSF and ATP5MG and ATP5MF and ATP5PF and ATP5MC3 and ATP5ME and ATP5PB) or (NSF and ATP5PB and ATP5PD and ATP5ME and ATP5MC2 and ATP5PF and ATP5MF and ATP5MG) or (ATP5MF and NSF and ATP5MC1 and ATP5PB and ATP5PD and ATP5PF and ATP5ME and ATP5MG) or (ATP5ME and ATP5MC2 and ATP5MG and ATP5MF and NSF and ATP5PF and ATP5PB and ATP5PD) or (ATP5ME and ATP5PF and ATP5MF and ATP5MG and ATP5MC1 and NSF and ATP5PD and ATP5PB) or (ATP5MG and ATP5ME and ATP5PF and ATP5PD and ATP5MC3 and ATP5PB and NSF and ATP5MF) or (ATP5PD and ATP5MC3 and NSF and ATP5MG and ATP5MF and ATP5PF and ATP5PB and ATP5ME) or (ATP5MG and ATP5PF and ATP5MF and ATP5MC2 and ATP5ME and ATP5PB and ATP5PD and NSF) or (ATP5ME and ATP5MG and ATP5PF and ATP5MF and NSF and ATP5PD and ATP5MC1 and ATP5PB) or (ATP5MF and ATP5PF and ATP5MG and ATP5ME and ATP5PB and ATP5MC2 and ATP5PD and NSF) or (ATP5PB and ATP5ME and ATP5MC2 and ATP5MF and ATP5PF and ATP5MG and NSF and ATP5PD) or (ATP5PD and ATP5PB and ATP5MF and NSF and ATP5MG and ATP5MC2 and ATP5PF and ATP5ME) or (ATP5PB and ATP5PD and NSF and ATP5MC1 and ATP5MF and ATP5PF and ATP5MG and ATP5ME) or (ATP5ME and ATP5MG and NSF and ATP5PF and ATP5MF and ATP5MC1 and ATP5PD and ATP5PB) or (ATP5MF and ATP5MG and ATP5ME and ATP5PF and ATP5PB and ATP5MC3 and ATP5PD and NSF) or (ATP5PB and ATP5PD and NSF and ATP5MF and ATP5MG and ATP5ME and ATP5PF and ATP5MC2) or (ATP5ME and ATP5PF and ATP5MG and NSF and ATP5MF and ATP5MC3 and ATP5PD and ATP5PB) or (ATP5MG and ATP5MF and ATP5ME and ATP5PF and ATP5PD and ATP5PB and ATP5MC3 and NSF) or (ATP5PB and ATP5PD and ATP5PF and NSF and ATP5MC1 and ATP5MF and ATP5MG and ATP5ME) or (ATP5MF and ATP5MG and ATP5PF and ATP5MC2 and ATP5ME and ATP5PD and ATP5PB and NSF) or (ATP5MF and ATP5MG and ATP5ME and ATP5PF and ATP5PB and ATP5PD and NSF and ATP5MC1) or (ATP5ME and ATP5MC2 and ATP5MF and ATP5MG and NSF and ATP5PF and ATP5PB and ATP5PD) or (ATP5MC2 and ATP5PF and ATP5PB and ATP5ME and ATP5MF and ATP5MG and NSF and ATP5PD) or (ATP5ME and ATP5MG and ATP5MF and ATP5PF and NSF and ATP5PD and ATP5PB and ATP5MC3) or (ATP5PD and ATP5PB and NSF and ATP5MG and ATP5PF and ATP5MF and ATP5MC2 and ATP5ME) or (ATP5ME and ATP5PF and ATP5MC3 and ATP5MG and NSF and ATP5MF and ATP5PB and ATP5PD) or (ATP5PD and ATP5PB and ATP5MF and NSF and ATP5PF and ATP5MG and ATP5MC2 and ATP5ME) or (ATP5MG and ATP5MF and ATP5MC2 and ATP5PF and ATP5PB and ATP5ME and ATP5PD and NSF) or (ATP5ME and ATP5PB and ATP5MC2 and ATP5MF and ATP5MG and NSF and ATP5PF and ATP5PD) or (NSF and ATP5PB and ATP5PD and ATP5MC2 and ATP5ME and ATP5MG and ATP5MF and ATP5PF) or (NSF and ATP5MC1 and ATP5MF and ATP5PF and ATP5PD and ATP5ME and ATP5PB and ATP5MG) or (ATP5PF and NSF and ATP5PD and ATP5MC3 and ATP5PB and ATP5ME and ATP5MG and ATP5MF) or (ATP5MC2 and ATP5ME and ATP5MG and ATP5MF and ATP5PF and NSF and ATP5PB and ATP5PD) or (NSF and ATP5PF and ATP5MC3 and ATP5PB and ATP5PD and ATP5ME and ATP5MF and ATP5MG) or (ATP5PD and NSF and ATP5PF and ATP5MF and ATP5MG and ATP5PB and ATP5ME and ATP5MC3) or (ATP5ME and ATP5PF and ATP5MF and ATP5MG and NSF and ATP5MC1 and ATP5PD and ATP5PB) or (NSF and ATP5PD and ATP5MC2 and ATP5ME and ATP5PB and ATP5MG and ATP5MF and ATP5PF) or (ATP5PF and ATP5MG and ATP5ME and ATP5PB and ATP5MC3 and ATP5PD and ATP5MF and NSF) or (ATP5MC1 and ATP5PD and ATP5PB and ATP5MF and NSF and ATP5PF and ATP5MG and ATP5ME) or (NSF and ATP5PB and ATP5PD and ATP5MC3 and ATP5PF and ATP5ME and ATP5MG and ATP5MF) or (ATP5PD and ATP5MC1 and NSF and ATP5MF and ATP5MG and ATP5PB and ATP5PF and ATP5ME) or (ATP5PB and ATP5PD and NSF and ATP5MF and ATP5MG and ATP5PF and ATP5ME and ATP5MC3) or (ATP5PF and ATP5ME and ATP5MF and ATP5MG and NSF and ATP5PB and ATP5MC3 and ATP5PD) or (ATP5PB and ATP5PD and ATP5MF and NSF and ATP5MG and ATP5PF and ATP5MC3 and ATP5ME) or (NSF and ATP5MC3 and ATP5PD and ATP5ME and ATP5PB and ATP5MF and ATP5PF and ATP5MG) or (ATP5PD and NSF and ATP5PF and ATP5MG and ATP5MF and ATP5MC2 and ATP5PB and ATP5ME) or (ATP5PB and ATP5PD and NSF and ATP5MC1 and ATP5MG and ATP5MF and ATP5ME and ATP5PF) or (NSF and ATP5PB and ATP5PD and ATP5MC3 and ATP5ME and ATP5MF and ATP5PF and ATP5MG) or (ATP5MF and ATP5MG and ATP5MC3 and ATP5PF and ATP5ME and ATP5PD and ATP5PB and NSF) or (ATP5PF and ATP5MG and ATP5PB and ATP5ME and ATP5MC3 and ATP5PD and NSF and ATP5MF) or (ATP5ME and ATP5MF and ATP5MG and ATP5PF and ATP5MC1 and NSF and ATP5PB and ATP5PD) or (ATP5PB and ATP5PD and NSF and ATP5MC1 and ATP5MF and ATP5MG and ATP5ME and ATP5PF) or (ATP5MC3 and ATP5PD and NSF and ATP5PF and ATP5MF and ATP5MG and ATP5ME and ATP5PB) or (ATP5PD and ATP5PB and ATP5PF and ATP5MF and NSF and ATP5MG and ATP5MC2 and ATP5ME) or (ATP5MF and ATP5MG and ATP5ME and ATP5MC2 and ATP5PB and ATP5PD and ATP5PF and NSF) or (ATP5ME and ATP5PB and ATP5MC3 and ATP5MF and ATP5MG and NSF and ATP5PF and ATP5PD) or (ATP5MF and ATP5MG and ATP5PF and ATP5MC3 and ATP5ME and ATP5PB and ATP5PD and NSF) or (ATP5ME and ATP5MF and ATP5MG and ATP5PF and ATP5MC1 and NSF and ATP5PD and ATP5PB) or (ATP5PD and ATP5PB and NSF and ATP5MG and ATP5MF and ATP5MC3 and ATP5PF and ATP5ME) or (ATP5PD and ATP5PB and ATP5PF and ATP5MC1 and NSF and ATP5MG and ATP5MF and ATP5ME) or (ATP5ME and ATP5PF and ATP5MF and ATP5MG and NSF and ATP5PB and ATP5PD and ATP5MC1) or (ATP5PB and ATP5PD and ATP5MC3 and ATP5MF and NSF and ATP5PF and ATP5MG and ATP5ME) or (ATP5ME and ATP5PB and ATP5PF and ATP5MG and ATP5MF and NSF and ATP5PD and ATP5MC1) or (ATP5PF and ATP5PB and ATP5ME and ATP5MF and ATP5MG and NSF and ATP5MC1 and ATP5PD) or (ATP5ME and ATP5PF and ATP5MG and ATP5MF and NSF and ATP5PB and ATP5PD and ATP5MC3) or (ATP5ME and ATP5PF and ATP5MF and ATP5MG and NSF and ATP5MC3 and ATP5PB and ATP5PD) or (ATP5PD and ATP5PB and ATP5MC3 and NSF and ATP5MG and ATP5PF and ATP5MF and ATP5ME) or (ATP5MC1 and ATP5PD and NSF and ATP5MF and ATP5MG and ATP5PF and ATP5PB and ATP5ME) or (NSF and ATP5PF and ATP5MC1 and ATP5PB and ATP5PD and ATP5ME and ATP5MF and ATP5MG) or (ATP5ME and ATP5PB and ATP5MG and ATP5PF and NSF and ATP5MC1 and ATP5MF and ATP5PD) or (ATP5PF and ATP5ME and ATP5MG and ATP5MF and NSF and ATP5MC1 and ATP5PD and ATP5PB) or (ATP5MG and ATP5MF and ATP5PB and ATP5ME and ATP5MC2 and ATP5PD and NSF and ATP5PF) or (ATP5ME and ATP5PB and ATP5MF and ATP5PF and ATP5MG and NSF and ATP5PD and ATP5MC3) or (NSF and ATP5PD and ATP5ME and ATP5PB and ATP5MC2 and ATP5MF and ATP5PF and ATP5MG) or (ATP5MG and ATP5PF and ATP5MC2 and ATP5ME and ATP5PB and ATP5PD and ATP5MF and NSF) or (ATP5ME and ATP5MF and ATP5MG and ATP5PF and NSF and ATP5MC1 and ATP5PB and ATP5PD) or (ATP5MF and ATP5PF and ATP5MG and ATP5ME and ATP5PB and ATP5PD and ATP5MC1 and NSF) or (ATP5MG and ATP5PF and ATP5MC2 and ATP5ME and ATP5PD and ATP5PB and ATP5MF and NSF) or (ATP5PB and ATP5PD and NSF and ATP5MF and ATP5PF and ATP5MG and ATP5MC2 and ATP5ME) or (NSF and ATP5PD and ATP5PB and ATP5MC2 and ATP5PF and ATP5ME and ATP5MG and ATP5MF) or (NSF and ATP5PF and ATP5PB and ATP5PD and ATP5ME and ATP5MC2 and ATP5MF and ATP5MG) or (ATP5MF and ATP5MG and ATP5ME and ATP5PF and ATP5PB and ATP5MC2 and ATP5PD and NSF) or (ATP5PD and NSF and ATP5PF and ATP5MG and ATP5MF and ATP5ME and ATP5PB and ATP5MC3) or (ATP5MC2 and ATP5ME and ATP5PB and ATP5PF and ATP5MG and ATP5MF and NSF and ATP5PD) or (ATP5PB and ATP5PD and ATP5MC1 and NSF and ATP5PF and ATP5MF and ATP5MG and ATP5ME) or (ATP5PB and ATP5ME and ATP5MC2 and ATP5PF and ATP5MG and NSF and ATP5MF and ATP5PD) or (ATP5ME and ATP5PF and ATP5MG and ATP5MF and NSF and ATP5MC3 and ATP5PD and ATP5PB) or (ATP5PD and ATP5MF and NSF and ATP5MG and ATP5MC2 and ATP5ME and ATP5PB and ATP5PF) or (ATP5PF and ATP5MG and ATP5ME and ATP5PD and ATP5PB and ATP5MF and NSF and ATP5MC1) or (ATP5ME and ATP5PB and ATP5PF and ATP5MG and ATP5MF and NSF and ATP5PD and ATP5MC3) or (ATP5MF and ATP5PF and ATP5MG and ATP5ME and ATP5PB and ATP5MC3 and ATP5PD and NSF) or (NSF and ATP5MC3 and ATP5PD and ATP5ME and ATP5PB and ATP5MF and ATP5MG and ATP5PF) or (ATP5MC2 and ATP5PF and ATP5PB and ATP5ME and ATP5MG and ATP5MF and NSF and ATP5PD) or (ATP5MC2 and ATP5PF and ATP5ME and ATP5MF and ATP5MG and NSF and ATP5PB and ATP5PD) or (ATP5PD and ATP5PB and ATP5MC1 and NSF and ATP5PF and ATP5MF and ATP5MG and ATP5ME) or (ATP5MC3 and ATP5PD and ATP5PB and NSF and ATP5PF and ATP5MF and ATP5MG and ATP5ME) or (ATP5MC3 and ATP5PF and ATP5ME and ATP5MG and ATP5MF and NSF and ATP5PB and ATP5PD) or (ATP5ME and ATP5MG and ATP5MF and NSF and ATP5PF